Isogloboside (Fuc)iGb3Cer (d18:0)

SwissLipids class SLM:000758291.
Synonyms: alpha-D-Gal-(1->3)-(alpha-L-Fuc-(1->2))-beta-D-Gal-(1->4)-beta-D-Glc-(1<->1')-ceramide(d18:0)
Parent class: Isogloboside (Fuc)iGb3Cer
Formula: C43H78NO22R
SMILES: [C@@H]1([C@@H]([C@H]([C@@H]([C@H](O1)CO)O[C@H]2[C@@H]([C@H]([C@H]([C@H](O2)CO)O)O[C@@H]3[C@@H]([C@H]([C@H]([C@H](O3)CO)O)O)O)O[C@H]4[C@H]([C@@H]([C@@H]([C@@H](O4)C)O)O)O)O)O)OC[C@@H]([C@@H](CCCCCCCCCCCCCCC)O)NC(=O)*
ChEBI: CHEBI:141197
Lipid structures in the class: 85